Organism: Homo sapiens
Source: OmniPath curated transcription factor targets

Targets, with the resources that list them (2):
- PMP22 (peripheral myelin protein 22): CollecTRI, TRRUST; PMID 15937477
- MSMB (microseminoprotein beta): CollecTRI, TRRUST; PMID 15937477

Transcription factor: CNOT7 (CCR4-NOT transcription complex subunit 7)
